Kinetic measurements of one enzymatic reaction
Escherichia coli: dihydroneopterin aldolase (EC 4.1.2.25), folB (P0AC16). Source: Biosynthesis of pteridines in Escherichia coli. Structural and mechanistic similarity of dihydroneopterin-triphosphate epimerase and dihydroneopterin aldolase (PMID 9651328).
  forward direction; rate law Michaelis-Menten; recombinant; pH 8, 37 °C; Km(7,8-Dihydroneopterin) 6.4e-05 M, Vmax 3.528e-05 mol s^-1 g^-1
Haemophilus influenzae: dihydroneopterin aldolase (EC 4.1.2.25), folB (P46362). Source: Biosynthesis of pteridines in Escherichia coli. Structural and mechanistic similarity of dihydroneopterin-triphosphate epimerase and dihydroneopterin aldolase (PMID 9651328).
  forward direction; rate law Michaelis-Menten; recombinant; pH 8, 37 °C; Vmax 6.722e-05 mol s^-1 g^-1, Km(7,8-Dihydroneopterin) 2.1e-05 M
Pneumocystis carinii: dihydroneopterin aldolase (EC 4.1.2.25), fol1 (P29251). Source: Single amino acid substitutions disrupt tetramer formation in the dihydroneopterin aldolase enzyme of Pneumocystis carinii (PMID 9709001).
  forward direction; recombinant; pH 8.2, 37 °C; Vmax 0.0006 ± 3e-05 katal g^-1, concentration(unknown compound) 0.2 to 1 mg/ml, Km(7,8-Dihydroneopterin) 2.3e-06 ± 4e-07 M, kcat 1.8 s^-1, concentration(7,8-Dihydroneopterin) 0 to 5e-05 M

Reaction: 7,8-Dihydroneopterin <-> Glycolaldehyde + 2-Amino-4-hydroxy-6-hydroxymethyl-7,8-dihydropteridine (SABIO-RK)